Curated chemical-gene interactions, Comparative Toxicogenomics Database (part 6 of 6)
Organism: Homo sapiens

- the compound promotes the reaction [IFNA2 protein results in decreased cell population proliferation], in Urinary Bladder, Cell Line, Tumor (PMID 17172406)
- the compound promotes the reaction [Lapatinib results in decreased cell population proliferation], in Breast, Cell Line, Tumor (PMID 20701607)
- the compound promotes the reaction [teriflunomide results in decreased cell population proliferation], in Plasma Cells, Cell Line, Tumor (PMID 19174558)
- the compound promotes the reaction [TNFSF10 protein results in decreased cell population proliferation], in Lung, Cell Line, Tumor (PMID 17510429)
- the compound promotes the reaction [Vorinostat results in decreased cell population proliferation], in T-Lymphocytes, Cell Line, Tumor (PMID 19220424)
- the compound results in decreased cell population proliferation, in Tumor Cells, Cultured (PMID 12393500)
- the compound results in decreased cell population proliferation, in Pancreas, Cell Line, Tumor (PMID 14749476, 16357177)
- the compound results in decreased cell population proliferation, in Pancreas (PMID 14749476, 16357177)
- the compound results in decreased cell population proliferation, in B-Lymphocytes (PMID 15343345, 20524303)
- the compound results in decreased cell population proliferation, in Blood, Cell Line, Tumor (PMID 16118318, 24930440)
- the compound results in decreased cell population proliferation, in HL-60 Cells (PMID 17156654, 17493322, 17666343)
- the compound results in decreased cell population proliferation, in Urinary Bladder, Cell Line, Tumor (PMID 17172406)
- the compound results in decreased cell population proliferation, in Lung, Cell Line, Tumor (PMID 17510429)
- the compound results in decreased cell population proliferation, in Cell Line (PMID 17659339)
- the compound results in decreased cell population proliferation (PMID 16391799, 18342500, 18701494)
- the compound results in decreased cell population proliferation, in Neural Crest, Cell Line, Tumor (PMID 18534018, 20383943)
- the compound results in decreased cell population proliferation, in Plasma Cells, Cell Line, Tumor (PMID 18559525)
- the compound results in decreased cell population proliferation, in Cell Line, Tumor (PMID 18593997)
- the compound results in decreased cell population proliferation, in B-Lymphocytes, Cell Line, Tumor (PMID 18718063)
- the compound results in decreased cell population proliferation, in Esophagus, Cell Line, Tumor (PMID 18790767)
- the compound results in decreased cell population proliferation, in Cells (PMID 18790767)
- the compound results in decreased cell population proliferation, in Monocytes, Cell Line, Tumor (PMID 18928586)
- the compound results in decreased cell population proliferation, in T-Lymphocytes, Cell Line, Tumor (PMID 19220424)
- the compound results in decreased cell population proliferation, in Jurkat Cells (PMID 20193325, 24930440)
- the compound results in decreased cell population proliferation, in Melanocytes, Cell Line, Tumor (PMID 20461078, 20546536)
- the compound results in decreased cell population proliferation, in Megakaryocyte Progenitor Cells, Cell Line, Tumor (PMID 17629554)
- the compound results in decreased cell population proliferation, in Breast, Cell Line, Tumor (PMID 15141013)
- the compound results in decreased cell population proliferation, in Human Umbilical Vein Endothelial Cells (PMID 20367638)
- the compound results in decreased cell population proliferation, in Lymphoid Tissue, Cell Line, Tumor (PMID 17898787)
- the compound results in decreased cell population proliferation, in Hep G2 Cells (PMID 24291039)
- the compound results in decreased cell population proliferation, in Adipocytes, Cell Line, Tumor (PMID 25576094)
- the compound results in increased cell population proliferation, in Breast, Cell Line, Tumor (PMID 20701607)
- CGC 11093 promotes the reaction [the compound results in decreased cell population proliferation], in Plasma Cells, Cell Line, Tumor (PMID 18559525)
- [Depsipeptides co-treated with the compound] results in decreased cell population proliferation, in Kidney, Cell Line, Tumor (PMID 16849582)
- [Depsipeptides co-treated with the compound] results in decreased cell population proliferation, in Killer Cells, Natural (PMID 16849582)
- Docetaxel promotes the reaction [the compound results in decreased cell population proliferation], in Pancreas, Cell Line, Tumor (PMID 14749476)
- Docetaxel promotes the reaction [the compound results in decreased cell population proliferation], in Pancreas (PMID 14749476)
- Doxorubicin promotes the reaction [the compound results in decreased cell population proliferation], in Jurkat Cells (PMID 20193325)
- gambogic acid inhibits the reaction [the compound results in decreased cell population proliferation], in Hep G2 Cells (PMID 24291039)
- gambogic acid promotes the reaction [the compound results in decreased cell population proliferation], in Hep G2 Cells (PMID 24291039)
- geldanamycin promotes the reaction [the compound results in decreased cell population proliferation], in Breast, Cell Line, Tumor (PMID 15141013)
- HSPA5 mutant form promotes the reaction [the compound results in decreased cell population proliferation], in Melanocytes, Cell Line, Tumor (PMID 20546536)
- [lonafarnib co-treated with the compound] results in decreased cell population proliferation, in Blood, Cell Line, Tumor (PMID 16118318)
- lonafarnib promotes the reaction [the compound results in decreased cell population proliferation], in Blood, Cell Line, Tumor (PMID 16118318)
- [N,N-dimethylsphingosine co-treated with the compound] results in decreased cell population proliferation, in K562 Cells (PMID 21195056)
- pyrazolanthrone inhibits the reaction [the compound results in decreased cell population proliferation], in Pancreas, Cell Line, Tumor (PMID 16357177)
- TNFRSF10B mutant form affects the reaction [TNFSF10 protein promotes the reaction [the compound results in decreased cell population proliferation]], in Lung, Cell Line, Tumor (PMID 17510429)
- TNFRSF10B mutant form inhibits the reaction [the compound results in decreased cell population proliferation], in Lung, Cell Line, Tumor (PMID 17510429)
- TNFSF10 protein promotes the reaction [the compound results in decreased cell population proliferation], in Lung, Cell Line, Tumor (PMID 17510429)
- TNFSF10 protein promotes the reaction [the compound results in decreased cell population proliferation], in Melanocytes, Cell Line, Tumor (PMID 20461078)
- Vorinostat promotes the reaction [the compound results in decreased cell population proliferation], in T-Lymphocytes, Cell Line, Tumor (PMID 19220424)
- [3-(5-(4-(cyclopentyloxy)-2-hydroxybenzoyl)-2-((3-hydroxy-1,2-benzisoxazol-6-yl)methoxy)phenyl)propionic acid affects the susceptibility to the compound] which results in decreased cellular metabolic process, in B-Lymphocytes, Cell Line, Tumor (PMID 37657595)
- 3-(5-(4-(cyclopentyloxy)-2-hydroxybenzoyl)-2-((3-hydroxy-1,2-benzisoxazol-6-yl)methoxy)phenyl)propionic acid promotes the reaction [the compound results in decreased cellular metabolic process], in B-Lymphocytes, Cell Line, Tumor (PMID 37657595)
- [the compound co-treated with Chloroquine] promotes the reaction [Doxorubicin results in decreased cellular metabolic process], in Breast, Cell Line, Tumor (PMID 30482226)
- the compound promotes the reaction [3-(5-(4-(cyclopentyloxy)-2-hydroxybenzoyl)-2-((3-hydroxy-1,2-benzisoxazol-6-yl)methoxy)phenyl)propionic acid results in decreased cellular metabolic process], in B-Lymphocytes, Cell Line, Tumor (PMID 37657595)
- the compound promotes the reaction [PKF115-584 results in decreased cellular metabolic process], in Myeloid Cells, Cell Line, Tumor (PMID 17452641)
- the compound promotes the reaction [ricolinostat results in decreased cellular metabolic process], in Blood, Cell Line, Tumor (PMID 22262760)
- the compound results in decreased cellular metabolic process, in Breast, Cell Line, Tumor (PMID 33775688)
- the compound results in decreased cellular metabolic process, in Skin, Cell Line, Tumor (PMID 31540997)
- the compound results in decreased cellular metabolic process, in Blood, Cell Line, Tumor (PMID 22262760)
- the compound results in decreased cellular metabolic process, in B-Lymphocytes, Cell Line, Tumor (PMID 37657595)
- [Chloroquine co-treated with the compound] results in decreased cellular metabolic process, in Breast, Cell Line, Tumor (PMID 30482226)
- [Nitrofurantoin affects the susceptibility to the compound] which affects cellular metabolic process, in Hep G2 Cells (PMID 34021431)
- RELA protein inhibits the reaction [the compound results in decreased cellular metabolic process], in Breast, Cell Line, Tumor (PMID 33775688)
- ricolinostat promotes the reaction [the compound results in decreased cellular metabolic process], in Blood, Cell Line, Tumor (PMID 22262760)
- ZFAND2A protein inhibits the reaction [the compound results in decreased cellular metabolic process], in Skin, Cell Line, Tumor (PMID 31540997)
- the compound results in decreased cellular response to unfolded protein, in Pancreas, Cell Line, Tumor (PMID 16357177)
- the compound results in increased cellular response to unfolded protein, in Cell Line, Tumor (PMID 16928686)
- the compound results in increased cellular response to unfolded protein, in Plasma Cells, Cell Line, Tumor (PMID 18723477)
- the compound results in increased cellular response to unfolded protein, in Breast, Tumor Cells, Cultured (PMID 20110775)
- [the compound results in increased expression of GLB1 protein] which results in increased cellular senescence, in A549 Cells (PMID 36401358)
- [the compound results in decreased degradation of SLC31A1 protein] which results in increased detection of oxidative stress, in Ovary, Cell Line, Tumor (PMID 24209693)
- the compound results in increased DNA-binding transcription factor activity, in Human Umbilical Vein Endothelial Cells (PMID 24619424)
- [the compound results in increased DNA-binding transcription factor activity] promotes the reaction [HSF1 protein binds to ZFAND2A promoter], in Human Umbilical Vein Endothelial Cells (PMID 24619424)
- [the compound results in increased DNA-binding transcription factor activity] promotes the reaction [HSF2 protein binds to ZFAND2A promoter], in Human Umbilical Vein Endothelial Cells (PMID 24619424)
- [the compound co-treated with Chloroquine] results in increased doxorubicin transport, in Breast, Cell Line, Tumor (PMID 30482226)
- [[the compound co-treated with Chloroquine] results in increased doxorubicin transport] which results in increased import of Doxorubicin, in Breast, Cell Line, Tumor (PMID 30482226)
- the compound results in decreased endopeptidase activity, in Lung, Cell Line, Tumor (PMID 24085292)
- [the compound results in decreased endopeptidase activity] which results in increased protein ubiquitination, in Lung, Cell Line, Tumor (PMID 24085292)
- [the compound affects mitotic cell cycle process] which results in increased G0 to G1 transition, in A549 Cells (PMID 36401358)
- the compound results in decreased glutathione biosynthetic process, in Ovary, Cell Line, Tumor (PMID 24209693)
- [Nitrofurantoin affects the susceptibility to the compound] which affects glutathione metabolic process, in Hep G2 Cells, Intracellular Space (PMID 34021431)
- [[Nitrofurantoin affects the susceptibility to the compound] which affects glutathione metabolic process] which affects the abundance of Glutathione, in Hep G2 Cells, Intracellular Space (PMID 34021431)
- [Nitrofurantoin affects the susceptibility to the compound] which affects lactate dehydrogenase activity, in Hep G2 Cells, Extracellular Space (PMID 34021431)
- the compound inhibits the reaction [IL2 results in increased leukocyte mediated cytotoxicity], in Killer Cells, Natural (PMID 20542572)
- the compound results in decreased leukocyte mediated cytotoxicity, in Killer Cells, Natural (PMID 19229052)
- the compound results in decreased mitotic cell cycle, in Killer Cells, Natural, Cell Line, Tumor, Mitochondria (PMID 19074855)
- [BRCA1 mutant form results in increased susceptibility to the compound] which affects mitotic cell cycle, in HeLa Cells (PMID 25522274)
- the compound affects mitotic cell cycle process, in A549 Cells (PMID 36401358)
- the compound results in increased mitotic G2/M transition checkpoint, in Myeloid Progenitor Cells, Cell Line, Tumor (PMID 25913414)
- the compound results in increased negative regulation of cell population proliferation, in Myeloid Cells, Cell Line, Tumor (PMID 29472718)
- the compound results in increased negative regulation of proteasomal protein catabolic process, in HEK293 Cells (PMID 29031523)
- the compound results in decreased neuron projection extension, in Cerebral Cortex, Neurons (PMID 31652400)
- the compound promotes the reaction [Chloroquine results in increased nitric oxide biosynthetic process], in Breast, Cell Line, Tumor (PMID 30482226)
- the compound promotes the reaction [[Chloroquine results in increased nitric oxide biosynthetic process] which results in increased abundance of Nitric Oxide], in Breast, Cell Line, Tumor (PMID 30482226)
- the compound results in increased nitric oxide biosynthetic process, in Breast, Cell Line, Tumor (PMID 30482226)
- [the compound results in increased nitric oxide biosynthetic process] which results in increased abundance of Nitric Oxide, in Breast, Cell Line, Tumor (PMID 30482226)
- Chloroquine promotes the reaction [the compound results in increased nitric oxide biosynthetic process], in Breast, Cell Line, Tumor (PMID 30482226)
- Chloroquine promotes the reaction [[the compound results in increased nitric oxide biosynthetic process] which results in increased abundance of Nitric Oxide], in Breast, Cell Line, Tumor (PMID 30482226)
- the compound promotes the reaction [Chloroquine results in increased nitric-oxide synthase activity], in Breast, Cell Line, Tumor (PMID 30482226)
- the compound results in increased nitric-oxide synthase activity, in Breast, Cell Line, Tumor (PMID 30482226)
- Chloroquine promotes the reaction [the compound results in increased nitric-oxide synthase activity], in Breast, Cell Line, Tumor (PMID 30482226)
- Arsenic Trioxide promotes the reaction [the compound results in increased positive regulation of apoptotic process], in Jurkat Cells (PMID 21867610)
- Arsenic Trioxide promotes the reaction [the compound results in increased positive regulation of apoptotic process], in Myeloid Progenitor Cells, Cell Line, Tumor (PMID 25913414)
- [the compound co-treated with Arsenic Trioxide] results in increased positive regulation of apoptotic process, in Cell Line, Tumor (PMID 21518486)
- the compound results in increased positive regulation of apoptotic process, in Cell Line, Tumor (PMID 23877794)
- the compound results in increased positive regulation of apoptotic process, in Jurkat Cells (PMID 21867610)
- the compound results in increased positive regulation of apoptotic process, in Myeloid Progenitor Cells, Cell Line, Tumor (PMID 25913414)
- [Dexamethasone co-treated with the compound] results in increased positive regulation of apoptotic process, in Plasma Cells, Cell Line, Tumor (PMID 23063726)
- PMAIP1 protein promotes the reaction [[the compound co-treated with Arsenic Trioxide] results in increased positive regulation of apoptotic process], in Cell Line, Tumor (PMID 21518486)
- [the compound co-treated with Arsenic Trioxide] results in increased positive regulation of apoptotic signaling pathway, in Cell Line, Tumor (PMID 21518486)
- [the compound results in increased and results in increased lipidation of and results in increased localization of MAP1LC3A protein] which results in increased positive regulation of autophagy, in Lung, Bronchi, Epithelial Cells, Cell Line (PMID 37481222)
- [the compound results in increased and results in increased lipidation of and results in increased localization of MAP1LC3B protein] which results in increased positive regulation of autophagy, in Lung, Bronchi, Epithelial Cells, Cell Line (PMID 37481222)
- [Dexamethasone co-treated with Lenalidomide co-treated with the compound] results in increased positive regulation of blood coagulation, in Blood Vessels, Endothelial Cells, Cell Line (PMID 23696885)
- [Dexamethasone co-treated with Lenalidomide co-treated with the compound] results in increased positive regulation of blood coagulation, in Monocytes, Cell Line (PMID 23696885)
- F3 protein affects the reaction [[Dexamethasone co-treated with Lenalidomide co-treated with the compound] results in increased positive regulation of blood coagulation], in Blood Vessels, Endothelial Cells, Cell Line (PMID 23696885)
- F3 protein affects the reaction [[Dexamethasone co-treated with Lenalidomide co-treated with the compound] results in increased positive regulation of blood coagulation], in Monocytes, Cell Line (PMID 23696885)
- [Lenalidomide co-treated with the compound] results in increased positive regulation of blood coagulation, in Monocytes, Cell Line (PMID 23696885)
- Acetylcysteine inhibits the reaction [the compound results in increased positive regulation of cell death], in Plasma Cells, Cell Line, Tumor (PMID 23063726)
- Acetylcysteine inhibits the reaction [[Dexamethasone co-treated with the compound] results in increased positive regulation of cell death], in Plasma Cells, Cell Line, Tumor (PMID 23063726)
- the compound results in increased positive regulation of cell death, in Plasma Cells, Cell Line, Tumor (PMID 23063726)
- the compound results in increased positive regulation of cell death, in HEK293 Cells (PMID 25257666)
- [Dexamethasone co-treated with the compound] inhibits the reaction [IL6 protein results in decreased positive regulation of cell death], in Plasma Cells, Cell Line, Tumor (PMID 23063726)
- Arsenic Trioxide promotes the reaction [the compound results in decreased positive regulation of cell population proliferation], in Myeloid Progenitor Cells, Cell Line, Tumor (PMID 22922937)
- the compound promotes the reaction [Arsenic Trioxide results in decreased positive regulation of cell population proliferation], in Myeloid Progenitor Cells, Cell Line, Tumor (PMID 22922937)
- the compound promotes the reaction [polyphyllin I results in decreased positive regulation of cell population proliferation], in Myeloid Progenitor Cells, Cell Line, Tumor (PMID 26821882)
- the compound results in decreased positive regulation of cell population proliferation, in Myeloid Progenitor Cells, Cell Line, Tumor (PMID 22922937, 25913414)
- the compound inhibits the reaction [[TNF protein results in increased positive regulation of proteasomal protein catabolic process] which results in increased positive regulation of I-kappaB kinase/NF-kappaB signaling], in Myeloid Progenitor Cells, Cell Line, Tumor (PMID 22922937)
- [Dexamethasone co-treated with the compound] results in decreased positive regulation of NF-kappaB transcription factor activity, in Plasma Cells, Cell Line, Tumor (PMID 23063726)
- the compound inhibits the reaction [TNF protein results in increased positive regulation of proteasomal protein catabolic process], in Myeloid Progenitor Cells, Cell Line, Tumor (PMID 22922937)
- the compound results in increased positive regulation of reactive oxygen species biosynthetic process, in Myeloid Progenitor Cells, Cell Line, Tumor (PMID 25913414)
- the compound results in decreased protein deubiquitination involved in ubiquitin-dependent protein catabolic process, in Human Umbilical Vein Endothelial Cells (PMID 24619424)
- the compound results in decreased protein deubiquitination involved in ubiquitin-dependent protein catabolic process, in Blood, Macrophages (PMID 24619424)
- the compound results in decreased protein deubiquitination involved in ubiquitin-dependent protein catabolic process, in Lymphocytes (PMID 24619424)
- the compound inhibits the reaction [[TNF protein affects protein import into nucleus] which results in increased import of RELA protein], in Lymphocytes, Cell Line, Tumor (PMID 34861246)
- the compound affects protein sumoylation, in THP-1 Cells (PMID 35001170)
- the compound results in increased protein sumoylation, in HEK293 Cells (PMID 31285264)
- UBE2I protein affects the reaction [the compound results in increased protein sumoylation], in HEK293 Cells (PMID 31285264)
- the compound affects protein ubiquitination, in THP-1 Cells (PMID 35001170)
- [the compound co-treated with ricolinostat] results in increased protein ubiquitination, in Blood, Cell Line, Tumor (PMID 22262760)
- the compound promotes the reaction [geldanamycin results in increased protein ubiquitination], in Breast, Cell Line, Tumor (PMID 15141013)
- the compound promotes the reaction [ricolinostat results in increased protein ubiquitination], in Blood, Cell Line, Tumor (PMID 22262760)
- the compound results in increased protein ubiquitination, in HeLa Cells (PMID 21186794)
- the compound results in increased protein ubiquitination, in Lung, Cell Line, Tumor (PMID 24085292)
- the compound results in increased protein ubiquitination, in Skin, Cell Line, Tumor (PMID 31540997)
- the compound results in increased protein ubiquitination, in Blood, Cell Line, Tumor (PMID 22262760)
- [BRCA1 mutant form results in increased susceptibility to the compound] which results in increased protein ubiquitination, in HeLa Cells (PMID 25522274)
- ricolinostat promotes the reaction [the compound results in increased protein ubiquitination], in Blood, Cell Line, Tumor (PMID 22262760)
- the compound affects reactive oxygen species metabolic process, in Breast, Cell Line, Tumor (PMID 33775688)
- [the compound affects reactive oxygen species metabolic process] which results in increased abundance of Reactive Oxygen Species, in Breast, Cell Line, Tumor (PMID 33775688)
- [Doxorubicin co-treated with the compound] affects reactive oxygen species metabolic process, in Breast, Cell Line, Tumor (PMID 33775688)
- [[Doxorubicin co-treated with the compound] affects reactive oxygen species metabolic process] which results in increased abundance of Reactive Oxygen Species, in Breast, Cell Line, Tumor (PMID 33775688)
- 1,2-Dihydroxybenzene-3,5-Disulfonic Acid Disodium Salt inhibits the reaction [the compound results in decreased regulation of mitochondrial membrane potential], in Pancreas, Cell Line, Tumor (PMID 16446371)
- [alvocidib co-treated with the compound] results in decreased regulation of mitochondrial membrane potential, in Blood, Cell Line, Tumor (PMID 15039284)
- [alvocidib co-treated with the compound] results in decreased regulation of mitochondrial membrane potential, in K562 Cells (PMID 15039284)
- [alvocidib co-treated with the compound] results in decreased regulation of mitochondrial membrane potential, in U937 Cells (PMID 15039284)
- Arsenic Trioxide promotes the reaction [the compound results in decreased regulation of mitochondrial membrane potential], in HL-60 Cells (PMID 20471514)
- benzoylcarbonyl-valyl-aspartyl-valyl-alanyl-aspartyl-fluoromethyl ketone inhibits the reaction [the compound results in decreased regulation of mitochondrial membrane potential], in Pancreas, Cell Line, Tumor (PMID 16446371)
- benzoylcarbonyl-valyl-aspartyl-valyl-alanyl-aspartyl-fluoromethyl ketone inhibits the reaction [the compound results in decreased regulation of mitochondrial membrane potential], in Plasma Cells, Cell Line, Tumor (PMID 18723477)
- benzyloxycarbonyl-leucyl-glutamyl-histidyl-aspartic acid fluoromethyl ketone inhibits the reaction [the compound results in decreased regulation of mitochondrial membrane potential], in Plasma Cells, Cell Line, Tumor (PMID 18723477)
- Bongkrekic Acid inhibits the reaction [the compound results in decreased regulation of mitochondrial membrane potential], in Pancreas, Cell Line, Tumor (PMID 16446371)
- [the compound co-treated with 1-(2-cyano-3,12-dioxooleana-1,9-dien-28-oyl) imidazole] results in decreased regulation of mitochondrial membrane potential, in Blood, Cell Line, Tumor (PMID 15070698)
- the compound promotes the reaction [abexinostat results in decreased regulation of mitochondrial membrane potential], in Lymphocytes, Cell Line, Tumor (PMID 19417023)
- the compound promotes the reaction [Arsenic Trioxide results in decreased regulation of mitochondrial membrane potential], in HL-60 Cells (PMID 20471514)
- the compound promotes the reaction [TNFSF10 protein results in decreased regulation of mitochondrial membrane potential], in Plasma Cells, Cell Line, Tumor (PMID 19100720)
- the compound results in decreased regulation of mitochondrial membrane potential, in Lymphocytes, Cell Line, Tumor (PMID 16166592, 19417023)
- the compound results in decreased regulation of mitochondrial membrane potential, in Lymphocytes, Tumor Cells, Cultured (PMID 16166592)
- the compound results in decreased regulation of mitochondrial membrane potential, in Pancreas, Cell Line, Tumor (PMID 16446371)
- the compound results in decreased regulation of mitochondrial membrane potential, in Plasma Cells, Cell Line, Tumor (PMID 18723477)
- the compound results in decreased regulation of mitochondrial membrane potential, in Monocytes, Cell Line, Tumor (PMID 18928586)
- the compound results in decreased regulation of mitochondrial membrane potential, in Killer Cells, Natural (PMID 19229052)
- the compound results in decreased regulation of mitochondrial membrane potential, in HL-60 Cells (PMID 20471514)
- CASP2 mutant form inhibits the reaction [the compound results in decreased regulation of mitochondrial membrane potential], in Plasma Cells, Cell Line, Tumor (PMID 18723477)
- CASP2 protein affects the reaction [the compound results in decreased regulation of mitochondrial membrane potential], in Pancreas, Cell Line, Tumor (PMID 16446371)
- CASP9 mutant form inhibits the reaction [the compound results in decreased regulation of mitochondrial membrane potential], in Plasma Cells, Cell Line, Tumor (PMID 18723477)
- Glutathione inhibits the reaction [the compound results in decreased regulation of mitochondrial membrane potential], in Killer Cells, Natural (PMID 19229052)
- [Vorinostat co-treated with the compound] results in decreased regulation of mitochondrial membrane potential, in Hepatocytes, Cell Line, Tumor (PMID 17351739)
- the compound results in increased regulation of protein heterodimerization activity, in Human Umbilical Vein Endothelial Cells (PMID 24619424)
- [the compound results in increased regulation of protein heterodimerization activity] promotes the reaction [HSF1 protein binds to HSF2 protein], in Human Umbilical Vein Endothelial Cells (PMID 24619424)
- 1,2-Dihydroxybenzene-3,5-Disulfonic Acid Disodium Salt inhibits the reaction [the compound results in increased response to oxidative stress], in Larynx, Cell Line, Tumor (PMID 15509775)
- Acetylcysteine inhibits the reaction [the compound promotes the reaction [Arsenic Trioxide results in increased response to oxidative stress]], in HL-60 Cells (PMID 20471514)
- Acetylcysteine inhibits the reaction [[[Vorinostat co-treated with the compound] results in increased abundance of Reactive Oxygen Species] which results in increased response to oxidative stress], in B-Lymphocytes, Cell Line, Tumor (PMID 18005386)
- [[the compound co-treated with Vorinostat] results in increased abundance of Reactive Oxygen Species] which results in increased response to oxidative stress, in B-Lymphocytes, Cell Line, Tumor (PMID 18005386)
- the compound promotes the reaction [abexinostat results in increased response to oxidative stress], in Lymphocytes, Cell Line, Tumor (PMID 19417023)
- the compound promotes the reaction [Arsenic Trioxide results in increased response to oxidative stress], in HL-60 Cells (PMID 20471514)
- the compound results in increased response to oxidative stress, in Larynx, Cell Line, Tumor (PMID 15509775)
- the compound results in increased response to oxidative stress, in Lymphocytes, Cell Line, Tumor (PMID 16166592)
- the compound results in increased response to oxidative stress, in Lymphocytes, Tumor Cells, Cultured (PMID 16166592)
- the compound results in increased response to oxidative stress, in Pancreas, Cell Line, Tumor (PMID 16446371)
- the compound results in increased response to oxidative stress, in Human Umbilical Vein Endothelial Cells (PMID 19917281)
- [Vorinostat co-treated with the compound] results in increased response to oxidative stress, in Lung, Cell Line, Tumor (PMID 15514602)
- [the compound co-treated with Doxorubicin] results in decreased wound healing, spreading of cells, in Breast, Cell Line, Tumor (PMID 33775688)
- [the compound co-treated with Doxorubicin] results in decreased wound healing, spreading of cells, in MCF-7 Cells (PMID 33775688)
- the compound results in decreased wound healing, spreading of cells, in Breast, Cell Line, Tumor (PMID 33775688)
- the compound results in decreased wound healing, spreading of cells, in MCF-7 Cells (PMID 33775688)

Compound: Bortezomib (MeSH D000069286)
